One subsystem of Published model iCR744, a genome-scale metabolic model of an organism that the file does not name: 3 reactions and 8 genes.
The model file names no subsystems; reactions are grouped by the subsystem or pathway that their identifiers have in BiGG, VMH, KEGG or MetaCyc, so a group may be only a fragment of its pathway.

reaction | equation | compartment | EC | gene rule | PMID
acyl-CoA dehydrogenase (2-methylbutnoyl-CoA) | 2 2mbcoa + o2 => 2 2mb2coa + 2 h2o | cytoplasm | 1.3.99.2 | Rfer_4207 | -
acyl-CoA dehydrogenase (hexadecanoyl-CoA) | nad + pmtcoa <=> h + hdd2coa + nadh | cytoplasm | - | Rfer_2268 or Rfer_3842 or Rfer_4070 or Rfer_2593 or Rfer_3838 or Rfer_2592 | -
3-hydroxyacyl-CoA dehydrogenase | 3hmp + nad => h + mmalsa-S + nadh | cytoplasm | - | Rfer_3517 | -

Subsystem: Lipids